Pathway: ubiquinone biosynthesis
Organism: Geotalea daltonii (strain DSM 22248 / JCM 15807 / FRC-32) (Geobacter daltonii)

Class: Cofactor biosynthesis

Member: Ubiquinone/menaquinone biosynthesis C-methyltransferase UbiE, gene ubiE (Geob_2308), UniProt B9LZA9, EC 2.1.1.163, 2.1.1.201
  a 2-demethylmenaquinol + S-adenosyl-L-methionine = a menaquinol + S-adenosyl-L-homocysteine + H(+) [RHEA:42640]
  a 2-methoxy-6-(all-trans-polyprenyl)benzene-1,4-diol + S-adenosyl-L-methionine = a 5-methoxy-2-methyl-3-(all-trans-polyprenyl)benzene-1,4-diol + S-adenosyl-L-homocysteine + H(+) [RHEA:28286]
  Function: Methyltransferase required for the conversion of demethylmenaquinol (DMKH2) to menaquinol (MKH2) and the conversion of 2-polyprenyl-6-methoxy-1,4-benzoquinol (DDMQH2) to 2-polyprenyl-3-methyl-6-methoxy-1,4-benzoquinol (DMQH2).
  Evidence for the pathway: by sequence model
